Pathway: GMP biosynthesis
Organism: Shewanella frigidimarina (strain NCIMB 400)

Class: Purine metabolism

Sub-pathway: GMP from XMP (L-Gln route)
Step 1 of 1: GMP synthase [glutamine-hydrolyzing], gene guaA (Sfri_1138), UniProt Q085S4, EC 6.3.5.2
  XMP + L-glutamine + ATP + H2O = GMP + L-glutamate + AMP + diphosphate + 2 H(+) [RHEA:11680]
  Function: Catalyzes the synthesis of GMP from XMP.
  Evidence for the pathway: by sequence model
